pentose phosphate pathway (oxidative branch) I

Organism: Saccharomyces cerevisiae S288C
Source: YeastPathways SGD 22.5

Reactions in order:
1. D-glucopyranose 6-phosphate + NADP+ => 6-phospho D-glucono-1,5-lactone + NADPH + H+ (EC 1.1.1.49; GLU6PDEHYDROG-RXN)
   enzyme: glucose-6-phosphate dehydrogenase, encoded by ZWF1 (YNL241C); evidence: experimental, PMID 2269430, 11557322, 12584194
2. 6-phospho D-glucono-1,5-lactone + H2O => H+ + D-gluconate 6-phosphate (EC 3.1.1.31; 6PGLUCONOLACT-RXN)
   enzyme: 6-phosphogluconolactonase, encoded by SOL4 (YGR248W), SOL3 (YHR163W)
3. D-gluconate 6-phosphate + NADP+ => D-ribulose 5-phosphate + CO2 + NADPH (EC 1.1.1.44; RXN-9952)
   enzyme: 6-phosphogluconate dehydrogenase, decarboxylating, encoded by GND1 (YHR183W)

Genes (5): ZWF1, SOL4, SOL3, GND1, GND2

Identifier: OXIDATIVEPENT-PWY
Pathway class: Pentose Phosphate Pathways
Part of: pentose phosphate pathway
Evidence: experimental
References: PMID 1328471, 15454531, 2269430

Summary:
The reactions of the oxidative branch of the pentose phosphate pathway occur in the cytosol and are important for generating NADPH through the oxidative reduction of NADP+. NADPH is an important source of the reducing energy required by many enzymes in central biosynthetic pathways [PMID 8929392] [PMID 8910528] [PMID 9813062] [PMID 11298766] [PMID 1628611]. Although there are other biochemical pathways that generate NADPH in yeast, the pentose phosphate pathway is considered the major source of NADPH, and insufficient NADPH probably contributes to the fitness defects seen in mutants of the oxidative branch of the pentose phosphate pathway [PMID 12047390] [PMID 15960801]. Because NADPH is an essential cofactor for glutathione- and thioredoxin-dependent enzymes that defend cells against oxidative damage, the oxidative branch of the pentose phosphate pathway is also important for protecting yeast from oxidative stress [PMID 8929392][PMID 8910528][PMID 11557322][PMID 16179340]. 

Metabolism through the pentose phosphate pathway varies according to the metabolic needs of the cell [PMID 10803891] [PMID 15066826]. The first reaction of the oxidative branch of the pentose phosphate pathway is irreversible, and is the rate limiting reaction for the entire pentose phosphate pathway [PMID 12047390]. Although Zwf1p expression in yeast is essentially constitutive [PMID 16179340], Zwf1p activity is inhibited by NADPH and stimulated by processes that decrease the cytosolic levels of NADPH [PMID 3277619].
